# MACROD2
Organism: Homo sapiens

Complexes listed under this subunit:
- MACROD2 x2 [PDB; PDB:6y73, PDB:6y4y, PDB:6y4z, PDB:4iqy]